MNXR119252: alpha-N-acetylgalactosaminide alpha-2,6-sialyltransferase

Reaction: beta-D-galactosyl-(1->3)-[(2->6)-N-acetyl-alpha-neuraminyl]-(N-acetyl-D-galactosaminyl)-R + CMP = CMP-N-acetyl-beta-neuraminate + a beta-D-galactosyl-(1->3)-N-acetyl-alpha-D-galactosaminyl derivative
Not balanced or not checked.
Compounds:
- beta-D-galactosyl-(1->3)-[(2->6)-N-acetyl-alpha-neuraminyl]-(N-acetyl-D-galactosaminyl)-R (MNXM103077; metacycM:CPD-16485), C25H40N2O19*, charge -1, SMILES [*]O[C@@H]1O[C@H](CO[C@]2(C(=O)[O-])C[C@H](O)[C@@H](NC(C)=O)[C@H]([C@H](O)[C@H](O)CO)O2)[C@H](O)[C@H](O[C@@H]2O[C@H](CO)[C@H](O)[C@H](O)[C@H]2O)[C@H]1NC(C)=O
- CMP (MNXM1103302; chebi:60377), C9H12N3O8P, charge -2, SMILES NC1=NC(=O)N([C@@H]2O[C@H](COP(=O)([O-])[O-])[C@@H](O)[C@H]2O)C=C1
- CMP-N-acetyl-beta-neuraminate (MNXM1103953; chebi:57812), C20H29N4O16P, charge -2, SMILES CC(=O)N[C@H]1[C@H]([C@H](O)[C@H](O)CO)O[C@](OP(=O)([O-])OC[C@H]2O[C@@H](N3C=CC(N)=NC3=O)[C@H](O)[C@@H]2O)(C(=O)[O-])C[C@@H]1O
- a beta-D-galactosyl-(1->3)-N-acetyl-alpha-D-galactosaminyl derivative (MNXM730668; chebi:133470), C14H24NO11*, charge 0, SMILES [*]O[C@H]1O[C@H](CO)[C@H](O)[C@H](O[C@@H]2O[C@H](CO)[C@H](O)[C@H](O)[C@H]2O)[C@H]1NC(C)=O
EC numbers: 2.4.3.3 (alpha-N-acetylgalactosaminide alpha-2,6-sialyltransferase)

The same reaction in each source database:
- MetaCyc RXN-15270: CMP-N-acetyl-beta-neuraminate + a type 3 histo-blood group antigen precursor disaccharide => beta-D-galactosyl-(1->3)-[(2->6)-N-acetyl-alpha-neuraminyl]-(N-acetyl-D-galactosaminyl)-R + CMP + H+
